S1PR2, sphingosine-1-phosphate receptor 2 (Macaca mulatta)

Lipid-related gene in the LIPID MAPS Proteome Database (LMP014788). Gene ID 712143. UniProt F7HPM1.

Synonyms: EDG5;
Alternate names: sphingosine-1-phosphate receptor 2; Sphingosine 1-phosphate receptor 2; endothelial differentiation, sphingolipid G-protein-coupled receptor, 5;
Map Location: chromosome:19
Similarity: Belongs to the G-protein coupled receptor 1 family.
KEGG pathways: Neuroactive ligand-receptor interaction
GO function: sphingosine-1-phosphate receptor activity (IEA)
GO process: negative regulation of excitatory postsynaptic membrane potential (IEA); positive regulation of establishment of endothelial barrier (IEA)
GO component: integral component of membrane (IEA); plasma membrane (IEA)
Domains: EDG-5 sphingosine 1-phosphate receptor; G protein-coupled receptor, rhodopsin-like; GPCR, rhodopsin-like, 7TM; Sphingosine 1-phosphate receptor